# wingless-type MMTV integration site family, member 1
KEGG ortholog K03209
Symbol: WNT1

[Pathways]
- mTOR signaling pathway (map04150)
- Wnt signaling pathway (map04310)
- Hippo signaling pathway (map04390)
- Hippo signaling pathway - fly (map04391)
- Cadherin signaling (map04519)
- Signaling pathways regulating pluripotency of stem cells (map04550)
- Melanogenesis (map04916)
- Cushing syndrome (map04934)
- Alzheimer disease (map05010)
- Pathways of neurodegeneration - multiple diseases (map05022)
- Human papillomavirus infection (map05165)
- Pathways in cancer (map05200)
- Proteoglycans in cancer (map05205)
- Chemical carcinogenesis - receptor activation (map05207)
- Basal cell carcinoma (map05217)
- Breast cancer (map05224)
- Hepatocellular carcinoma (map05225)
- Gastric cancer (map05226)

[Diseases]
- Osteogenesis imperfecta (H00506)
- Osteoporosis (H01593)

[Functional classification]
- KEGG Orthology (KO) > Brite Hierarchies > Protein families: signaling and cellular processes > Glycosaminoglycan binding proteins
- Glycosaminoglycan binding proteins > Heparan sulfate / Heparin > Morphogens

[Genes in model organisms]
- Homo sapiens (human): WNT1
- Mus musculus (house mouse): Wnt1
- Drosophila melanogaster (fruit fly): wg
- Rattus norvegicus (rat): Wnt1
- Danio rerio (zebrafish): wnt1

[Cross-references]
- GO: 0005109

[References]
- Lekven AC et al. Wnt1 and wnt10b function redundantly at the zebrafish midbrain-hindbrain boundary. Dev Biol 254:172-87 (2003) doi:10.1016/S0012-1606(02)00044-1
- van Ooyen A et al. The nucleotide sequence of the human int-1 mammary oncogene; evolutionary conservation of coding and non-coding sequences. EMBO J 4:2905-9 (1985) PMID:2998762
